# MMAA deficiency
KEGG variant 166785v1, Homo sapiens
Type: Loss of function
Gene: MMAA  methylmalonic aciduria type A protein, mitochondrial precursor

## Variations
mutation; OmimVar: 607481

## Networks
Cobalamin transport and metabolism (nt06538)

## Diseases
Methylmalonic aciduria (H00174)

## References
Dobson CM et al. Identification of the gene responsible for the cblA complementation group of vitamin B12-responsive methylmalonic acidemia based on analysis of prokaryotic gene arrangements. Proc Natl Acad Sci U S A 99:15554-9 (2002) doi:10.1073/pnas.242614799
